A human gene variant entry

## Variations
mutations; OmimVar: 184755

## Networks
beta-Oxidation in peroxisome (nt06021)
SCP2 deficiency in beta-oxidation (N00780)

Name of this variant: SCP2 deficiency
KEGG variant 6342v1, Homo sapiens
Type: 
Gene: SCP2  sterol carrier protein 2
